Ortholog: DnaJ homolog subfamily C member 8
KEGG ortholog K09528
Symbol: DNAJC8

## Functional classification
KEGG Orthology (KO) > Brite Hierarchies > Protein families: genetic information processing > Spliceosome
KEGG Orthology (KO) > Brite Hierarchies > Protein families: genetic information processing > Chaperones and folding catalysts
Spliceosome > Other splicing related proteins > Spliceosome associated proteins (SAPs) > Other SAPs
Chaperones and folding catalysts > Heat shock proteins > HSP40 / DNAJ

## Genes in model organisms
Homo sapiens (human): DNAJC8
Mus musculus (house mouse): Dnajc8
Drosophila melanogaster (fruit fly): CG10375
Caenorhabditis elegans (nematode): dnj-30
Arabidopsis thaliana (thale cress): AT5G22080
Rattus norvegicus (rat): Dnajc8
Danio rerio (zebrafish): dnajc8
Schizosaccharomyces pombe (fission yeast): spf31
Oryza sativa japonica (Japanese rice): 4332320

## References
Ohtsuka K and Hata M. Mammalian HSP40/DNAJ homologs: cloning of novel cDNAs and a proposal for their classification and nomenclature. Cell Stress Chaperones 5:98-112 (2000) doi:10.1379/1466-1268(2000)005<0098:mhdhco>2.0.co;2
